Regulation of PD-L1(CD274) translation

Organism: Homo sapiens
Source: Reactome R-HSA-9909620

Parent pathway: Regulation of PD-L1(CD274) expression

The synthesis of PD-L1 (CD274) protein from its mRNA under various physiological and pathological conditions is tightly regulated by microRNAs (miRNAs) that bind to the 3' untranslated region (3' UTR) of PD-L1 mRNA, influencing its stability and translation efficiency (Skafi et al., 2020, Wang et al., 2017). For example, miR 34a and miR 200 directly target PD L1 mRNA, leading to decreased protein synthesis, which is important in controlling autoimmune response in normal physiological conditions and immune escape mechanisms in cancer (Danbaran et al., 2020, Kao et al., 2017, Grenda et al., 2017). The translation regulation of PD-L1 is a critical area of research, particularly in the context of cancer and other diseases where PD-L1 is implicated in pathology (Zhou et al., 2023, Ashrafizadeh et al., 2020).
PMID: 32544493, 32504749, 29186904, 28675453, 32416456, 37228770, 28629895

Steps (the source gives no order; links and order are inferred where one step's product is used by another):

1. CD274 mRNA binds miR-152 RISC
MicroRNA-152 (miR-152) is a critical regulator of innate immune response. Being a member of miR142/152 family, it is known to play a role in regulating NK cells mediated cytosis and dendritic cells mediated antigen presentation (Liu et al., 2016). miR-152 also regulates CD274 (PD-L1) expression in normal immune cells and studied extensively in cancers. miR-152 binds directly to B7-H1 3′-UTR region and inhibit B7-H1 expression in AGS and SGC-7901 cells (Wang et al., 2017, Xie et al., 2017)
miR-152 RISC + CD274 mRNA -> CD274 mRNA:miR-152 RISC
Takes place in: cytosol
Where:
  miR-152 RISC = any of miR-152 Endonucleolytic RISC, miR-152 Nonendonucleolytic RISC
  miR-152 Endonucleolytic RISC = complex of TNRC6 (GW182), miR-152 Endonucleolytic Minimal RISC, MOV10
  TNRC6 (GW182) = any of TNRC6A, TNRC6B, TNRC6C
  miR-152 Endonucleolytic Minimal RISC = complex of AGO2, MIR152
  miR-152 Nonendonucleolytic RISC = complex of TNRC6 (GW182), MOV10, Argonaute1/3/4: miR-152
  Argonaute1/3/4: miR-152 = complex of MIR152, Nonendonucleolytic Argonaute
  Nonendonucleolytic Argonaute = any of AGO1, AGO3, AGO4
  CD274 mRNA:miR-152 RISC = complex of miR-152 RISC, CD274 mRNA
PMID: 27313716, 28056089, 28427226
Follows, from another pathway: CD274 Transcription (in Regulation of PD-L1(CD274) transcription)
Followed by: step 13

2. CD274 mRNA binds miR-93 RISC
MicroRNA-93 (miR-93) plays a critical role in controlling cell proliferation, invasion, apoptosis and senescence. miR-93-5p is studied extensively in cancer cells and its expression is altered in multiple cancer types (Cai et al, 2020, Chio et al, 2018). miR-93-5p plays a role in regulating CD274 (PD-L1) expression. Luciferase reporter assays have been used to show that miR-93-5p binds to the 3’ UTR of the PDL1 mRNA and suppresses its expression in breast cancer tissues and colorectal cancers (Yang et al., 2022, Chen et al., 2022).
miR-93 RISC + CD274 mRNA -> CD274 mRNA:miR-93 RISC
Takes place in: cytosol
Where:
  miR-93 RISC = any of miR-93 Endonucleolytic RISC, miR-93 Nonendonucleolytic RISC
  miR-93 Endonucleolytic RISC = complex of TNRC6 (GW182), miR-93 Endonucleolytic Minimal RISC, MOV10
  miR-93 Endonucleolytic Minimal RISC = complex of AGO2, miR-93 (MIR93)
  miR-93 Nonendonucleolytic RISC = complex of TNRC6 (GW182), Argonaute1/3/4: miR-93, MOV10
  Argonaute1/3/4: miR-93 = complex of Nonendonucleolytic Argonaute, miR-93 (MIR93)
  CD274 mRNA:miR-93 RISC = complex of miR-93 RISC, CD274 mRNA
PMID: 32068322, 33448310, 30318121, 35280383
Follows, from another pathway: CD274 Transcription (in Regulation of PD-L1(CD274) transcription)
Followed by: step 13

3. CD274 mRNA binds miR-340 RISC
MicroRNA-340 (miR-340) plays a critical role in osteoclast differentiation and tumor progression. It has been extensively studied for its expression and role in cell proliferation, metastasis and osteoporosis (Zhao et al., 2017, Huang et al., 2021). miR-340 binds to the 3’UTR of CD274 (PD-L1) mRNA and suppresses its translation (Dong et al., 2019).
miR-340 RISC + CD274 mRNA -> CD274 mRNA:miR-340 RISC
Takes place in: cytosol
Where:
  miR-340 RISC = any of miR-340 Endonucleolytic RISC, miR-340 Nonendonucleolytic RISC
  miR-340 Endonucleolytic RISC = complex of TNRC6 (GW182), MOV10, miR-340 Endonucleolytic Minimal RISC
  miR-340 Endonucleolytic Minimal RISC = complex of MIR340, AGO2
  miR-340 Nonendonucleolytic RISC = complex of TNRC6 (GW182), Argonaute1/3/4: miR-340, MOV10
  Argonaute1/3/4: miR-340 = complex of MIR340, Nonendonucleolytic Argonaute
  CD274 mRNA:miR-340 RISC = complex of miR-340 RISC, CD274 mRNA
PMID: 28607030, 30679789, 33390846
Follows, from another pathway: CD274 Transcription (in Regulation of PD-L1(CD274) transcription)
Followed by: step 13

4. CD274 mRNA binds miR-142-5p RISC
MicroRNA-142 (miR-142) plays a crucial role in regulating the development, stability, and function of regulatory T cells. The miR-142-3p variant specifically modulates regulatory T cell balance and immune tolerance by reducing IFNγ responses. Primarily expressed in hematopoietic cells, miR-142 produces two main mature miRNAs, miR-142-5p and miR-142-3p, originating from opposite strands of the miR-142 precursor’s hairpin structure (Wang et al., 2022). miR-142-5p also plays a key role in the regulation of CD274 (PD-L1) expression by targeting 3’UTR of PDL1 mRNA. Using luciferase assays with a CD274 (PD-L1) 3' UTR reporter in pancreatic cancer cell lines (PANC-1) (Jia et al.,2017) and hepatocellular carcinoma (HCC) cell lines (HepG2 and Huh7) (Jiang et al.,2021), it was confirmed reduced reporter activity upon miR0142 mimic transfection. The study demonstrates direct association of miR-142 with PD-L1 mRNA and suppression of PD-L1 expression.
miR-142-5p RISC + CD274 mRNA -> CD274 mRNA:miR-142-5p RISC
Takes place in: cytosol
Where:
  miR-142-5p RISC = any of miR-142-5p Endonucleolytic RISC, miR-142-5p Nonendonucleolytic RISC
  miR-142-5p Endonucleolytic RISC = complex of miR-142-5p Endonucleolytic Minimal RISC, TNRC6 (GW182), MOV10
  miR-142-5p Endonucleolytic Minimal RISC = complex of miR-142 (MIR142), AGO2
  miR-142-5p Nonendonucleolytic RISC = complex of TNRC6 (GW182), Argonaute1/3/4: miR-142-5p, MOV10
  Argonaute1/3/4: miR-142-5p = complex of miR-142 (MIR142), Nonendonucleolytic Argonaute
  CD274 mRNA:miR-142-5p RISC = complex of miR-142-5p RISC, CD274 mRNA
PMID: 34653794, 28511795, 35180231, 30679789
Follows, from another pathway: CD274 Transcription (in Regulation of PD-L1(CD274) transcription)
Followed by: step 13

5. CD274 mRNA binds miR-Let7-a1 RISC
MicroRNA-Let7a (miR-Let7a) is expressed in a wide variety of cells (microglia, macrophages, endothelial cells) and known to play a role in regulating aspects of innate immune response, autophagy and viral infection (Ueta et al., 2023, Song et al, 2015, Letafati et al., 2022). It regulates expression of CD274 (PD-L1) by directing binding to the 3’UTR of the PDL1 mRNA and inhibits its expression by inhibiting its translation (Chen et al., 2019 and Hong et al., 2020)
CD274 mRNA + miR-Let7-a1 RISC -> CD274 mRNA:miR-let7-a1 RISC
Takes place in: cytosol
Where:
  miR-Let7-a1 RISC = any of miR-Let7-a1 Endonucleolytic RISC, miR-Let7-a1 Nonendonucleolytic RISC
  miR-Let7-a1 Endonucleolytic RISC = complex of TNRC6 (GW182), miR-Let7-a1 Endonucleolytic Minimal RISC, MOV10
  miR-Let7-a1 Endonucleolytic Minimal RISC = complex of AGO2, miR-Let7-a1 (MIRLET7A1)
  miR-Let7-a1 Nonendonucleolytic RISC = complex of TNRC6 (GW182), MOV10, miR-Let7-a1 Nonendonucleolytic Minimal RISC
  miR-Let7-a1 Nonendonucleolytic Minimal RISC = complex of Nonendonucleolytic Argonaute, miR-Let7-a1 (MIRLET7A1)
  CD274 mRNA:miR-let7-a1 RISC = complex of CD274 mRNA, miR-Let7-a1 RISC
PMID: 26113790, 30651289, 36685889, 32746878, 35164678
Follows, from another pathway: CD274 Transcription (in Regulation of PD-L1(CD274) transcription)
Followed by: step 13

6. CD274 mRNA binds miR-200B/C RISC
microRNA-200 family of microRNAs play an important role in T cell function regulation in normal and disease conditions like cancers (Humphries et al., 2015). In the context of PD-L1 expression regulation, microRNA-200b (miR-200b) suppresses the CD274 (PD-L1) translation by directly binding to the 3’UTR of the PDL1 mRNA. Co-transfection of a wild‑type PD‑L1 3’‑UTR luciferase reporter construct and miR‑200b or miR‑200c into murine (344SQ) or human (H157 or H1299) lung cancer cells, which have low endogenous levels of miR‑200, resulted in reduced luciferase reporter activity, demonstrating that PD‑L1 is directly regulated by microRNA‑200 (Chen et al., 2014, Katakura et al., 2020)
miR-200B/C RISC + CD274 mRNA -> CD274:miR-200B/C RISC
Takes place in: cytosol
Where:
  miR-200B/C RISC = any of miR-200B/C Endonucleolytic RISC, miR-200B/C Nonendonucleolytic RISC
  miR-200B/C Endonucleolytic RISC = complex of TNRC6 (GW182), MOV10, miR-200B/C Endonucleolytic Minimal RISC
  miR-200B/C Endonucleolytic Minimal RISC = complex of AGO2, MIR200B/C
  MIR200B/C = any of MIR200B, MIR200C
  miR-200B/C Nonendonucleolytic RISC = complex of TNRC6 (GW182), Argonaute1/3/4: miR-200B/C, MOV10
  Argonaute1/3/4: miR-200B/C = complex of Nonendonucleolytic Argonaute, MIR200B/C
  CD274:miR-200B/C RISC = complex of miR-200B/C RISC, CD274 mRNA
PMID: 25762624, 25348003, 32893980
Follows, from another pathway: CD274 Transcription (in Regulation of PD-L1(CD274) transcription)
Followed by: step 13

7. CD274 mRNA binds miR-148a-3p RISC
MicroRNA-148 (miR-148) plays a key role in regulating immune cell normal function like dendritic cell antigen presentation (Liu et al., 2010) and Th1 cells differentiation (Haftmann et al., 2015. It promotes survival of repeatedly activated Th1 lymphocytes and regulation and differentiation of B lymphocytes (Friedrich et al., 2017). miR-148-3p regulates CD274 (PD-L1) expression by directly binding to the 3' UTR of PD-L1 mRNA, thereby suppressing its expression. This interaction was confirmed using luciferase reporter assays, where transfection with miR-148a-3p led to a decrease in luciferase activity, indicating direct binding to the PD-L1 3' UTR (Fu et al., 2022; Ashizawa et al., 2019).
miR-148a-3p RISC + CD274 mRNA -> CD274 mRNA:miR-148a-3p RISC
Takes place in: cytosol
Where:
  miR-148a-3p RISC = any of miR-148a-3p Endonucleolytic RISC, miR-148a-3p Nonendonucleolytic RISC
  miR-148a-3p Endonucleolytic RISC = complex of TNRC6 (GW182), miR-148a-3p Endonucleolytic Minimal RISC, MOV10
  miR-148a-3p Endonucleolytic Minimal RISC = complex of AGO2, miR-148a-3p (MIR148A)
  miR-148a-3p Nonendonucleolytic RISC = complex of TNRC6 (GW182), Argonaute1/3/4: miR-148a-3p, MOV10
  Argonaute1/3/4: miR-148a-3p = complex of miR-148a-3p (MIR148A), Nonendonucleolytic Argonaute
  CD274 mRNA:miR-148a-3p RISC = complex of miR-148a-3p RISC, CD274 mRNA
PMID: 35712476, 30872332, 25486906, 28880997, 21068402
Follows, from another pathway: CD274 Transcription (in Regulation of PD-L1(CD274) transcription)
Followed by: step 13

8. CD274 mRNA binds miR-429 RISC
Being a member of miR-200 family, MicroRNA-429 (miR-429) role is extensively studied in tumorigenesis regulating cell growth and invasion. It acts as a tumor suppressor by suppressing cell proliferation and migration (Wang et al., 2019, Sun et al., 2014). It also get expressed during hypoxia by HIF1 and regulates multiple downstream targets (Bartoszewska et al., 2023). miR-429 acts as a negative regulator of CD274 (PD-L1) expression by binding to its 3' UTR, suppressing its translation, and thus reducing its expression (Lv et al., 2020; Yu et al., 2023).
miR-429 RISC + CD274 mRNA -> CD274 mRNA:miR-429 RISC
Takes place in: cytosol
Where:
  miR-429 RISC = any of miR-429 Endonucleolytic RISC, miR-429 Nonendonucleolytic RISC
  miR-429 Endonucleolytic RISC = complex of TNRC6 (GW182), miR-429 Endonucleolytic Minimal RISC, MOV10
  miR-429 Endonucleolytic Minimal RISC = complex of miR-429 (MIR429), AGO2
  miR-429 Nonendonucleolytic RISC = complex of TNRC6 (GW182), MOV10, Argonaute1/3/4: miR-429
  Argonaute1/3/4: miR-429 = complex of miR-429 (MIR429), Nonendonucleolytic Argonaute
  CD274 mRNA:miR-429 RISC = complex of miR-429 RISC, CD274 mRNA
PMID: 37775648, 37296866, 24402783, 31068760, 32775300
Follows, from another pathway: CD274 Transcription (in Regulation of PD-L1(CD274) transcription)
Followed by: step 13

9. CD274 mRNA binds miR-34 RISC
MicroRNA-34a (miR-34a), a central regulator within the T cell regulatory network, plays a crucial role in T cell activation. It is broadly expressed across immune cell types, including dendritic cells, macrophages, mast cells, B cells, and T cells, where it influences their development, function, and survival (Taheri et al., 2020). In relation to PD-L1 regulation, miR-34a directly targets the 3' UTR of PD-L1 mRNA. This was demonstrated through a luciferase assay using HL-60 and Kasumi-1 cell lines, where co-transfection with miR-34a resulted in reduced reporter activity, confirming its binding to PD-L1 and subsequent suppression of its expression. Moreover, miR-34a overexpression led to reduced PD-L1 surface levels and decreased T-cell apoptosis (Wang et al., 2015; Yong et al., 2020).
miR-34 RISC + CD274 mRNA -> CD274 mRNA:miR-34 RISC
Takes place in: cytosol
Where:
  miR-34 RISC = any of miR-34 Endonucleolytic RISC, miR-34 Nonendonucleolytic RISC
  miR-34 Endonucleolytic RISC = complex of TNRC6 (GW182), MOV10, miR-34 Endonucleolytic Minimal RISC
  miR-34 Endonucleolytic Minimal RISC = complex of AGO2, MIR34
  MIR34 = any of MIR34A, MIR34B, MIR34C
  miR-34 Nonendonucleolytic RISC = complex of TNRC6 (GW182), MOV10, miR-34 Nonendonucleolytic Minimal RISC
  miR-34 Nonendonucleolytic Minimal RISC = complex of MIR34, Nonendonucleolytic Argonaute
  CD274 mRNA:miR-34 RISC = complex of miR-34 RISC, CD274 mRNA
PMID: 32763292, 25499621, 32445780
Follows, from another pathway: CD274 Transcription (in Regulation of PD-L1(CD274) transcription)
Followed by: step 13

10. CD274 mRNA binds miR-424 RISC
MicroRNA-424 (miR-424) expression, regulated by hypoxia and hypoxia induced expression, is observed in human endothelial cells and placental trophoblast (Ghosh et al., 2010, Mouillet et al., 2013). It is downregulated in cancers and its high expression is related to reversal of chemoresistance via activation of T-cell immune response (Xu et al., 2016, Ghafouri-Fard et al., 2024). miR-424 also plays a role in the regulation of CD274 (PD-L1) expression. miR-424 bind the 3' UTR region of PDL1 mRNA and suppress its expression by inhibiting PDL1 translation (Xu et al., 2016, Cao et al., 2020).
miR-424 RISC + CD274 mRNA -> CD274 mRNA:miR424 RISC
Takes place in: cytosol
Where:
  miR-424 RISC = any of miR-424 Endonucleolytic RISC, miR-424 Nonendonucleolytic RISC
  miR-424 Endonucleolytic RISC = complex of TNRC6 (GW182), miR-424 Endonucleolytic Minimal RISC, MOV10
  miR-424 Endonucleolytic Minimal RISC = complex of AGO2, miR-424 (MIR424)
  miR-424 Nonendonucleolytic RISC = complex of TNRC6 (GW182), MOV10, Argonaute1/3/4: miR-424
  Argonaute1/3/4: miR-424 = complex of miR-424 (MIR424), Nonendonucleolytic Argonaute
  CD274 mRNA:miR424 RISC = complex of miR-424 RISC, CD274 mRNA
PMID: 20972335, 27147225, 32996041, 23803556, 37178445
Follows, from another pathway: CD274 Transcription (in Regulation of PD-L1(CD274) transcription)
Followed by: step 13

11. CD274 mRNA binds miR-138-5p RISC
MicroRNA 138 5p (miR-429-5p) plays a role in immune checkpoint regulation by regulating PDL1 expression. It is a tumor suppressor and its expression is downregulated in multiple cancers (Zhao et al., 2016, Yang et al., 2016). miR- 429-5p suppresses CD274 (PD-L1) expression by directly binding to 3’ UTR of the PDL1 mRNA and inhibiting its translation, reported through luciferase reporter assays (Rostami et al., 2024, Zhao et al., 2016)
miR-138-5p RISC + CD274 mRNA -> CD274 mRNA:miR-138-5p RISC
Takes place in: cytosol
Where:
  miR-138-5p RISC = any of miR-138-5p Endonucleolytic RISC, miR-138-5p Nonendonucleolytic RISC
  miR-138-5p Endonucleolytic RISC = complex of TNRC6 (GW182), MOV10, miR-138-5p Endonucleolytic Minimal RISC
  miR-138-5p Endonucleolytic Minimal RISC = complex of miR-138-5p (MIR138-1), AGO2
  miR-138-5p Nonendonucleolytic RISC = complex of TNRC6 (GW182), Argonaute1/3/4: miR-138-5p, MOV10
  Argonaute1/3/4: miR-138-5p = complex of miR-138-5p (MIR138-1), Nonendonucleolytic Argonaute
  CD274 mRNA:miR-138-5p RISC = complex of miR-138-5p RISC, CD274 mRNA
PMID: 38866824, 27978829, 27248318
Follows, from another pathway: CD274 Transcription (in Regulation of PD-L1(CD274) transcription)
Followed by: step 13

12. CD274 mRNA binds miR-140 RISC
microRNA-140 (miR-140) plays a key role in T cell differentiation to regulate immune homeostasis and in disease like osteoarthritis, cancer (Ghafouri-Fard et al., 2020, Guan et al., 2016). miR-140 also regulates PD-L1 expression. miR-140 directly targets PDL1 mRNA and suppresses PDL1 expression. Luciferase assays with a PD-L1 3' UTR reporter in A549 and H1299 cells (Xie et al., 2018) and MG63 and SaOS2 (Ji et al., 2018), were used to show that PD-L1 is a direct target of miR-34a. The reduction of PD-L1 expression led to enhanced T-cell activation and anti-tumor immunity.
miR-140 RISC + CD274 mRNA -> CD274 mRNA:miR140 RISC
Takes place in: cytosol
Where:
  miR-140 RISC = any of miR-140:EIF2C2:MOV10:TNRC6, miR-140:EIF2C1,3,4:MOV10:TNRC6
  miR-140:EIF2C2:MOV10:TNRC6 = complex of TNRC6 (GW182), miR-140 Endonucleolytic Minimal RISC, MOV10
  miR-140 Endonucleolytic Minimal RISC = complex of AGO2, MIR140
  miR-140:EIF2C1,3,4:MOV10:TNRC6 = complex of TNRC6 (GW182), MOV10, Argonaute1/3/4: miR-140
  Argonaute1/3/4: miR-140 = complex of MIR140, Nonendonucleolytic Argonaute
  CD274 mRNA:miR140 RISC = complex of miR-140 RISC, CD274 mRNA
PMID: 29617683, 26780721, 29170130, 33434855
Follows, from another pathway: CD274 Transcription (in Regulation of PD-L1(CD274) transcription)
Followed by: step 13

13. CD274 translation
CD274 (PD-L1) translation is a critical step in the regulation of PD-L1 expression. At translational level, PD-L1 is regulated by multiple factors including microRNAs (miRNAs). miRNA can directly regulate translation by targeting 3’ untranslated region (3’UTR) of PD-L1 mRNA and regualtes its expression (Skafi et al. 2020, Wang et al., 2020). Under normal physiological conditions, these miRNAs prevent the over-expression of PDL1, thus helps prevent immune tolerance and keeps autoimmune reactions under control. Under disease conditions like cancers, dysregulation of miRNA leads to increased PDL-1 expression and helps cancer cells to evade immune response by T cells (Danbaran et al., 2020, Kao et al., 2017, Grenda et al., 2017).
CD274 mRNA [cytosol] -> CD274 [endoplasmic reticulum membrane]
Inhibited by: CD274 mRNA:miR-142-5p RISC [cytosol] (active unit: miR-142-5p RISC) | CD274 mRNA:miR-let7-a1 RISC [cytosol] (active unit: miR-Let7-a1 RISC) | CD274 mRNA:miR-340 RISC [cytosol] (active unit: miR-340 RISC) | CD274 mRNA:miR-138-5p RISC [cytosol] (active unit: miR-138-5p RISC) | CD274 mRNA:miR424 RISC [cytosol] (active unit: miR-424 RISC) | CD274 mRNA:miR-152 RISC [cytosol] (active unit: miR-152 RISC) | CD274 mRNA:miR-93 RISC [cytosol] (active unit: miR-93 RISC) | CD274 mRNA:miR140 RISC [cytosol] (active unit: miR-140 RISC) | CD274 mRNA:miR-429 RISC [cytosol] (active unit: miR-429 RISC) | CD274 mRNA:miR-34 RISC [cytosol] (active unit: miR-34 RISC) | CD274:miR-200B/C RISC [cytosol] (active unit: miR-200B/C RISC) | CD274 mRNA:miR-148a-3p RISC [cytosol] (active unit: miR-148a-3p RISC)
PMID: 32544493, 29186904, 28675453, 32416456, 28629895
Follows, from another pathway: CD274 Transcription (in Regulation of PD-L1(CD274) transcription)
Leads on, in another pathway, to: IL6-activated JAK1 phosphorylates CD274 (in PD-L1(CD274) glycosylation and translocation to plasma membrane); NEK2 phosphorylates CD274 (in GSK3B-mediated proteasomal degradation of PD-L1(CD274)); AMPK phosphorylates CD274 (in AMPK-induced ERAD and lysosome mediated degradation of PD-L1(CD274)); CK2 phosphorylates CD274 (in SPOP-mediated proteasomal degradation of PD-L1(CD274)); GSK3B phosphorylates CD274 (in GSK3B-mediated proteasomal degradation of PD-L1(CD274))

Participating genes (24): AGO1, AGO2, AGO3, AGO4, CD274, MIR138-1, MIR140, MIR142, MIR148A, MIR152, MIR200B, MIR200C, MIR340, MIR34A, MIR34B, MIR34C, MIR424, MIR429, MIR93, MIRLET7A1, MOV10, TNRC6A, TNRC6B, TNRC6C